Candidate Homo sapiens genes, from OCR of the figure and alias matching: BLK, PTEN, DAP, AN

Caption: IPA illustrating the predicted effect of milk removal on PI3K signaling in T lymphocytes. Cows were assigned to UFM [twice daily milking of the left udder half (2×), four times daily milking of the right udder half (4×)] starting on day 1 of lactation. Mammary biopsies from both rear quarters were obtained on day 5 of lactation, immediately after the 4× udder half was milked but 3.5 h after the 2× udder half had last been milked (n = 4 cows). Gene expression was detected using Affymetrix GeneChip Bovine Genome Arrays. Differentially expressed genes (FDR ≤ 0.05) were uploaded into IPA, and core analysis was run to identify enriched networks. The most affected canonical pathway was PI3 signaling in T lymphocytes. Genes in green were downregulated in mammary tissue from 4× udder halves; genes in red were upregulated.
Paper: Acute milk yield response to frequent milking during early lactation is mediated by genes transiently regulated by milk removal. E. H. Wall, et al. Physiol Genomics. 2012 Jan;44(1):25-34. PMC3289121, F5
Pathway figure: IPA illustrating the predicted effect of milk removal on PI3K signaling in T lymphocytes
